Pathway figure: Mechanisms of NFKB activation in T-ALL leukemic cells
Paper: NF-κB in T-cell Acute Lymphoblastic Leukemia: Oncogenic Functions in Leukemic and in Microenvironmental Cells. Nuno R. dos Santos, et al. Cancers (Basel). 2010 Dec;2(4):1838-1860. PMC3840450, F2
Possible Homo sapiens genes, matched automatically to the figure's text: MALT1, BCL10, CYLD, HES1, RELA, NFKB2
Possible Mus musculus genes, matched automatically to the figure's text: Malt1, Bcl10, Cyld, Hes1, Rela, Nfkb2, Relb

Caption: Potential mechanisms of NF-κB activation in T-ALL leukemic cells. TCRαβ and pre-TCR cell surface complexes are known to activate NF-κB in T cells and may do so in T-ALL as well, through constitutive signaling (pre-TCR) or MHC-coupled antigenic stimulation (TCRαβ). Intracellular NOTCH1 protein (ICN1) was shown to interact with and enhance IKK activity in T-ALL cells [] and to interact with and stabilize p50:c-Rel heterodimers in the nucleus of activated splenocytes []. The ICN1-induced HES1 repressor facilitates NF-κB activation by repressing the expression of the deubiquitinating enzyme CYLD [], a negative regulator of the canonical NF-κB pathway. Together with CBF and co-activators (CoA), ICN1 may potentially facilitate noncanonical NF-κB activation by direct induction of the NFKB2 and RELB genes [,].
